Category: SLITRK
Organism: Homo sapiens
Source: CellChatDB, pathway

Members (8):
1. PTPRD, PTPRS, SLITRK1, SLITRK2, SLITRK3, SLITRK4, SLITRK5, SLITRK6